# ArgR regulon

Organism: Bacteroides dorei DSM 17855
Source: RegPrecise 3
Regulator type: Transcription factor
Regulation mode: repressor
Size: 5 genes in 1 operons
Method: comparative genomics reconstruction; positions are relative to the first gene's start codon

Regulated operons:
Operon argR-argA2-argG-argC-argD
  Site: TTAGAATAATTATGCAGT at -18 (score 5.8)
  argR (BACDOR_01176): Arginine regulatory protein ArgR
  argA2 (BACDOR_01177): Predicted N-succinyl-L-glutamate synthase (EC 2.3.1.-)
  argG (BACDOR_01178): Argininosuccinate synthase (EC 6.3.4.5)
  argC (BACDOR_01179): N-acetyl-gamma-glutamyl-phosphate reductase (EC 1.2.1.38)
  argD (BACDOR_01180): Acetylornithine aminotransferase (EC 2.6.1.11)

Biological process: Arginine biosynthesis
Effector: Arginine
Regulator family: ArgR
Regulator locus tag: BACDOR_01176
Regulog: ArgR - Bacteroidaceae
